MNXR157402: Production of Glutaryl Carnitine

Reaction: glutaryl-CoA (MNXM1104451) + (R)-carnitine (MNXM1105737) + H(+) (MNXM1) = CoA (MNXM727276) + Glutarylcarnitine (MNXM727452)
Mass and charge balanced.
Compounds:
- glutaryl-CoA (MNXM1104451; chebi:57378), C26H37N7O19P3S, charge -5, SMILES CC(C)(COP(=O)([O-])OP(=O)([O-])OC[C@H]1O[C@@H](N2C=NC3=C2N=CN=C3N)[C@H](O)[C@@H]1OP(=O)([O-])[O-])[C@@H](O)C(=O)NCCC(=O)NCCSC(=O)CCCC(=O)[O-]
- (R)-carnitine (MNXM1105737; chebi:16347), C7H15NO3, charge 0, SMILES C[N+](C)(C)C[C@H](O)CC(=O)[O-]
- H(+) (MNXM1; mnx:PROTON), H, charge 1, SMILES [H+]
- CoA (MNXM727276; chebi:57287), C21H32N7O16P3S, charge -4, SMILES CC(C)(COP(=O)([O-])OP(=O)([O-])OC[C@H]1O[C@@H](N2C=NC3=C2N=CN=C3N)[C@H](O)[C@@H]1OP(=O)([O-])[O-])[C@@H](O)C(=O)NCCC(=O)NCCS
- Glutarylcarnitine (MNXM727452; chebi:165628), C12H21NO6, charge 0, SMILES C[N+](C)(C)C[C@H](CC(=O)[O-])OC(=O)CCCC(=O)O

The same reaction in each source database:
- BiGG FAOXC5C5DCc (Production of Glutaryl Carnitine): Coenzyme A + Glutaryl Carnitine = L-Carnitine + H+ + Glutaryl-CoA mitochondria
